Reaction: UDP-N-acetyl-alpha-D-muramoyl-L-alanyl-gamma-D-glutamyl-L-lysyl-D-alanyl-D-alanine (MNXM730303) + L-Alanyl-tRNA (MNXM741304) = UDP-N-acetylmuramoyl-L-alanyl-gamma-D-glutamyl-N6-(L-alanyl)-L-lysyl-D-alanyl-D-alanine (MNXM739170) + a tRNAAla (MNXM89576)
Not balanced or not checked.
Compounds:
- UDP-N-acetyl-alpha-D-muramoyl-L-alanyl-gamma-D-glutamyl-L-lysyl-D-alanyl-D-alanine (MNXM730303; chebi:70758), C40H62N9O26P2, charge -3, SMILES CC(=O)N[C@H]1[C@@H](OP(=O)([O-])OP(=O)([O-])OC[C@H]2O[C@@H](N3C=CC(=O)NC3=O)[C@H](O)[C@@H]2O)O[C@H](CO)[C@@H](O)[C@@H]1O[C@H](C)C(=O)N[C@@H](C)C(=O)N[C@H](CCC(=O)N[C@@H](CCCC[NH3+])C(=O)N[C@H](C)C(=O)N[C@H](C)C(=O)[O-])C(=O)[O-]
- L-Alanyl-tRNA (MNXM741304; keggC:C00886), C18H30NO17P2*3, charge 0, SMILES [*][C@@H]1O[C@H](COP(=O)(O)O[C@H]2[C@@H](O)[C@H]([*])O[C@@H]2COP(=O)(O)O[C@H]2[C@@H](O)[C@H]([*])O[C@@H]2CO)[C@@H](OC(=O)[C@H](C)N)[C@H]1O
- UDP-N-acetylmuramoyl-L-alanyl-gamma-D-glutamyl-N6-(L-alanyl)-L-lysyl-D-alanyl-D-alanine (MNXM739170; keggC:C04894), C43H70N10O27P2, charge 0, SMILES CC(=O)N[C@H]1[C@@H](OP(=O)(O)OP(=O)(O)OC[C@H]2O[C@@H](N3C=CC(=O)NC3=O)[C@H](O)[C@@H]2O)O[C@H](CO)[C@@H](O)[C@@H]1O[C@H](C)C(=O)N[C@@H](C)C(=O)N[C@H](CCC(=O)N[C@@H](CCCCNC(=O)[C@H](C)N)C(=O)N[C@H](C)C(=O)N[C@H](C)C(=O)O)C(=O)O
- a tRNAAla (MNXM89576; metacycM:ALA-tRNAs), C28H34N11O21P3*, charge -3, SMILES [*]OP(=O)([O-])OC[C@H]1O[C@@H](N2C=CC(N)=NC2=O)[C@H](O)[C@@H]1OP(=O)([O-])OC[C@H]1O[C@@H](N2C=CC(N)=NC2=O)[C@H](O)[C@@H]1OP(=O)([O-])OC[C@H]1O[C@@H](N2C=NC3=C(N)N=CN=C32)[C@H](O)[C@@H]1O

The same reaction in each source database:
- KEGG: UDPMurNAc(oyl-L-Ala-D-gamma-Glu-L-Lys-D-Ala-D-Ala) + L-Alanyl-tRNA <=> UDP-N-acetylmuramoyl-L-alanyl-gamma-D-glutamyl-N6-(L-alanyl)-L-lysyl-D-alanyl-D-alanine + tRNA(Ala)

Names: L-alanyl-tRNA(Ala):UDP-N-acetylmuramoyl-L-alanyl-D-glutamyl-L-lysyl-D-alanyl-D-alanine N6-alanyltransferase; UDP-N-acetylmuramoylpentapeptide-lysine N(6)-alanyltransferase
EC numbers: 2.3.2.10 (UDP-N-acetylmuramoylpentapeptide-lysine N(6)-alanyltransferase)
Source identifiers: KEGG R04613
MetaNetX MNXR109002
